Relations of Homo sapiens NRARP in Comparative Toxicogenomics Database, through Pathway Commons
Pathway Commons computed the links between genes from records about chemicals. Many just mean that two genes share a chemical or a treatment in the cited papers.

NRARP has its expression controlled by NOG [PMID 27188386]; TGFB1 [PMID 30165855].
NRARP is affected by 17beta-estradiol [PMID 23019147, 30165855]; Copper [PMID 24690739]; Licochalcone B [PMID 33647349]; N(alpha)-methyl-L-tryptophan [PMID 31054353]; Zinc deficiency [PMID 18593933]; all-trans-retinoic acid [PMID 20488242, 21934132]; arsenite(3-) [PMID 23974009]; benzo[a]pyrene diol epoxide I [PMID 19150397]; bisphenol A [PMID 31601247]; butanal [PMID 26079696]; calcitriol [PMID 16002434, 26485663]; cannabidiol [PMID 33244087]; cisplatin [PMID 27392435]; disulfiram [PMID 24690739]; dorsomorphin [PMID 27188386]; formaldehyde [PMID 20655997]; fulvestrant [PMID 31601247]; genistein [PMID 23019147]; iron dichloride [PMID 35984750]; leflunomide [PMID 28988120]; methyl methanesulfonate [PMID 23649840]; methylisothiazolinone [PMID 31629900]; phenylmercury acetate [PMID 26272509, 27188386]; prothioconazole [PMID 35048155]; sodium arsenite [PMID 19590694, 34032870].
NRARP is affected by temozolomide [PMID 31758290]; trichostatin A [PMID 24935251]; triclosan [PMID 30510588]; urethane [PMID 28818685]; valproic acid [PMID 23179753, 25979313, 28001369].